# Carboprost methyl (USAN)
KEGG drug D03399

Properties
Formula: C22H38O5
Exact mass: 382.2719
Mol weight: 382.53

Efficacy
Oxytocic, Prostaglandin F receptor agonist

Targets
PTGFR

Pathways of the targets
Calcium signaling pathway (hsa04020)
Neuroactive ligand-receptor interaction (hsa04080)

Interactions
Drug interaction

Class
Hormonal agent
DG01961  Prostaglandin derivative
DG01960  Prostaglandin F derivative

Classification
Anatomical Therapeutic Chemical (ATC) classification > G GENITO URINARY SYSTEM AND SEX HORMONES > G02 OTHER GYNECOLOGICALS > G02A UTEROTONICS > G02AD Prostaglandins > G02AD04 Carboprost
Drug groups > Hormonal agent > DG01961  Prostaglandin derivative > DG01960  Prostaglandin F derivative > DG00449  Carboprost
Target-based classification of drugs > G Protein-coupled receptors > Rhodopsin family > Prostaglandin > PTGFR

Comment
Prostaglandin derivative
ATC code: G02AD04
Chemical structure group: DG00449
Product (DG00449): D00682<US>

Cross-references
CAS: 35700-21-1
PubChem: 17397539
LigandBox: D03399
